ltb4r2b (ZFIN:ZDB-GENE-070912-658)
GO-CAM causal activity model. Organism: Danio rerio.

Annotated activities:
- ltb4r2b has G protein-coupled receptor activity [direct assay: PMID 25738285]
Other statements:
- ltb4r2b (located in cell surface) [direct assay: PMID 25738285]